BMP2 or BMP6 signaling enhances adipocyte function
BMPs as new insulin sensitizers: enhanced glucose uptake in mature 3T3-L1 adipocytes via PPARγ and GLUT4 upregulation. Isabelle Schreiber, et al. Sci Rep. 2017;7:17192. PMC5722815, F6

BMP2 or BMP6 signaling enhances adipocyte function. The BMP/Smad pathway leads to transcriptional upregulation of target genes like Id1-4 and Pparg. PPARγ, in turn, acts as a transcription factor on known target genes like Glut4, Fasn, Plin and Lpl enabling mature adipocytes to more efficiently take up glucose (GLUT4) upon insulin receptor signaling, which results in a higher glycolysis rate and most likely enhanced lipogenesis (Fatty acid synthase) and storage (Perlipin) of lipids.

Candidate Homo sapiens genes, from OCR of the figure and alias matching: SMAD6, SMAD7, SMAD5, SMAD1, SMAD4, ID3, ID4, ID2, ID1, PPARG, FASN, LEP, RXRA
Candidate Mus musculus genes, from OCR of the figure and alias matching: Smad6, Smad7, Smad5, Smad1, Smad4, Id3, Id4, Id2, Id1, Pparg, Fasn, Lep, Rxra
